# indole-3-pyruvate monooxygenase
EC 1.14.13.168
Class: Oxidoreductases > Acting on paired donors, with incorporation or reduction of molecular oxygen > With NADH or NADPH as one donor, and incorporation of one atom of oxygen into the other donor
Systematic name: indole-3-pyruvate,NADPH:oxygen oxidoreductase (1-hydroxylating, decarboxylating)
Also called: YUC2 (gene name); spi1 (gene name)

Reaction
- (indol-3-yl)pyruvate + NADPH + H+ + O2 = (indol-3-yl)acetate + NADP+ + H2O + CO2

Reactions in KEGG
- Indolepyruvate + NADPH + H+ + Oxygen <=> Indole-3-acetate + NADP+ + H2O + CO2 (R10181)

Substrates
- (indol-3-yl)pyruvate; NADPH; H+; O2

Products
- (indol-3-yl)acetate; NADP+; H2O; CO2

Pathways
- Tryptophan metabolism (map00380)
- Metabolic pathways (map01100)

Comment
- This plant enzyme, along with EC 2.6.1.99 L-tryptophan---pyruvate aminotransferase, is responsible for the biosynthesis of the plant hormone indole-3-acetate from L-tryptophan.

Orthologs
- indole-3-pyruvate monooxygenase (YUCCA, K11816): Arabidopsis YUC9, YUC3, YUC11, YUC10, YUC7, YUC2, YUC8, YUC1, YUC4, YUC6, YUC5

History
- EC 1.14.13.168 created 2012

References
- Mashiguchi K et al. The main auxin biosynthesis pathway in Arabidopsis. Proc Natl Acad Sci U S A 108:18512-7 (2011) PMID:22025724
- Zhao Y. Auxin biosynthesis: a simple two-step pathway converts tryptophan to indole-3-acetic acid in plants. Mol Plant 5:334-8 (2012) PMID:22155950
